toluene degradation to benzoyl-CoA (anaerobic) (MetaCyc pathway)

8 reactions in ModelSEED biochemistry, ordered through shared intermediates.

1. Fumarate + Toluol <=> Benzylsuccinate
  Benzylsuccinate fumarate-lyase, rxn03877; EC 4.1.99.11; dG'0 -10.2 +/- 0.5 kcal/mol (eQuilibrator)
2. Succinyl-CoA + Benzylsuccinate <=> Succinate + Benzylsuccinyl-CoA
  R05588, rxn03868; EC 2.8.3.15; dG'0 -0.2 +/- 0.4 kcal/mol (eQuilibrator)
3. 2 H+ + Benzylsuccinyl-CoA + 2 ETF-Oxidized <=> E-Phenylitaconyl-CoA + 2 ETF-Reduced
  (R)-benzylsuccinyl-CoA dehydrogenase, rxn25055; EC 1.3.8.3
4. H2O + E-Phenylitaconyl-CoA <=> (Hydroxymethylphenyl)succinyl-CoA
  R05599, rxn03878; EC 4.2.1.-; dG'0 0.2 +/- 0.5 kcal/mol (eQuilibrator)
5. NAD + (Hydroxymethylphenyl)succinyl-CoA <=> NADH + H+ + Benzoylsuccinyl-CoA
  (3S)-3-Hydroxyacyl-CoA:NAD+ oxidoreductase, rxn03860; EC 1.1.1.35; dG'0 6.4 +/- 0.3 kcal/mol (eQuilibrator)
6. CoA + Benzoylsuccinyl-CoA <=> Succinyl-CoA + Benzoyl-CoA
  R05587, rxn03867; EC 2.3.1.-, 2.3.1.M17; dG'0 -6.7 +/- 0.7 kcal/mol (eQuilibrator)
7. (Hydroxymethylphenyl)succinyl-CoA + Acceptor <=> Benzoylsuccinyl-CoA + Donor-H2
  RXN-905.c, rxn25328
8. Benzylsuccinyl-CoA + ETF-Oxidized <=> E-Phenylitaconyl-CoA + ETF-Reduced
  unnamed reaction, rxn46187; EC 1.3.8.3

Classes: Toluene Degradation; Aromatic Compound Degradation; Degradation/Utilization/Assimilation

Contained in: toluene degradation VI (anaerobic); anaerobic aromatic compound degradation (Thauera aromatica)